Curated chemical-gene interactions, Comparative Toxicogenomics Database
Organism: organism not stated

The compound results in decreased activity of protein:
- EDN1, EDN3 (PMID 9352311)
- EDNRA (PMID 15605384)

Interactions in context:
- [the compound binds to and results in decreased activity of EDNRA protein] inhibits the reaction [EDN1 protein results in decreased susceptibility to Doxorubicin] (PMID 14736733)
- the compound binds to and results in decreased activity of EDNRA protein (PMID 10796056, 12363203, 12686472)

Compound: cyclo(Trp-Asp-Pro-Val-Leu) (MeSH C072247)
